Causal activity model. Organism: Mus musculus.

1. activity of Ccdc154 [mutant phenotype: PMID 33614666]
   occurs in: otic capsule [PMID 33614666]
   is causally upstream of or within bone remodeling [mutant phenotype: PMID 33614666]

2. activity of Ccdc154 [mutant phenotype: PMID 33614666]
   occurs in: joint of auditory ossicle [PMID 33614666]
   is causally upstream of or within bone remodeling [mutant phenotype: PMID 33614666]

3. activity of Ccdc154 [mutant phenotype: PMID 33614666]
   is causally upstream of or within sensory perception of sound [mutant phenotype: PMID 33614666]

Gene products: Ccdc154

Model: Ccdc154 mouse PMID:33614666